Pathway figure: Oxidative Stress—Chronic Stress Cycle of Aging
Paper: Activation of senescence and aging characteristics by mitochondrially generated ROS. John Papaconstantinou, et al. Cell Cycle. ;9(19):3831-3833. PMC2975432, F1

Caption: The Oxidative Stress—Chronic Stress Cycle of Aging. Integration of the role of the ASK1-Signalosome in ROS-Mediated Regulation of the p38 MAPK Pathway and Physiological Characteristics of Aging. (1) ROS generated by mitochondrial dysfunction; (2) the ASK1-signalosome responds to changes in levels of oxidative stress (ROS); (3) (SH)2 Trx complexes with ASK1 to form (SH)2Trx-ASK1 complex, a component of the inASK1-signalosome; (4) the (SH)2Trx-ASK1 complex (inASK1-signalosome) inhibits p38 MaPK activity; (5 → 7) inhibition of p38 MAPK activity attenuates stress response gene expression and favors expression of longevity assurance genes and resistance to oxidtive stress. (8) Increased endogenous ROS stimulates dissociation of the (SH)2Trx-ASK1 complex to form the actASK1-signalosome. (9) ASK1 activates the p38 MAPK pathway and (10) p38 targeted genes that promote aging. (8 → 12) This is the predominant pathway that promotes accelerated aging and sensitivity to oxidative stress. (13) The in vitro and in vivo attenuation of SIAC associated with extended lifespan or the activation of SIAC associated with aging and senescence.
